Text mining of the figure suggests these Homo sapiens genes: NDUFB3, TNFAIP1, NEUROD1, TUBB4B, ACSM3

Caption: Diagram of the homocysteine metabolic pathway, showing the remethylation and trans-sulfuration pathways. Images of foods that are sources of key molecules in the pathway are also included. DHF, dihydrofolate; DMG, N,N-dimethylglycine betaine; Met, methionine; SAH, S-adenosylhomocysteine; SAM, S-adenosylmethionine; THF, tetrahydrofolate
Paper: Homocysteine levels and cardiovascular disease risk factors in chronic kidney disease (CKD), hypertensive and healthy Nigerian adults: a comparative retrospective study. Marvellous Adeoye, et al. BMJ Open. 2025;15(3). PMC11904321, F1
Pathway figure: Homocysteine levels and cardiovascular disease risk factors in chronic kidney disease (CKD), hypertensive and healthy Nigerian adults: a comparative retrospective study
